ammonium trichloro(dioxoethylene-O,O'-)tellurate
Rattus norvegicus, Comparative Toxicogenomics Database, MeSH C054105

Ammonium trichloro(dioxoethylene-O,O'-)tellurate results in decreased activity of protein:
- Casp1, Casp3, Casp8 (PMID 18571097)
